Curated chemical-gene interactions, Comparative Toxicogenomics Database
Organism: Mus musculus

The compound results in decreased activity of protein:
- Ache (PMID 2086312)

Compound: aminocarb (MeSH C006511)
